Drug: Bamnidazole (USAN/INN)
KEGG drug D03052

[Properties]
- Formula: C7H10N4O4
- Exact mass: 214.0702
- Mol weight: 214.18

[Efficacy]
- Antiprotozoal (trichomonas)

[Class]
- Antiparasitic
- DG01884  Imidazole antiprotozoal

[Classification]
- Drug groups > Antiparasitic > DG01884  Imidazole antiprotozoal

[Comment]
- Nitroimidazole derivative

[Cross-references]
- CAS: 31478-45-2
- PubChem: 17397207
- LigandBox: D03052
- J-GLOBAL: J20.256H
